IC 87114
Homo sapiens, Comparative Toxicogenomics Database, MeSH C477872

IC 87114 results in decreased phosphorylation of protein:
- AKT1 (PMID 19176369)
